Focal Cortical Dysplasia of Taylor, Type IIa
Organism: Homo sapiens
Source: DisGeNet, disease

Members (3):
MTOR, TSC1, TSC2